Curated chemical-gene interactions, Comparative Toxicogenomics Database
Organism: Gallus gallus

Effects on cell and tissue processes:
- [nuciferine affects fatty acid metabolic process] which results in decreased abundance of the compound, in Plasma (PMID 33248627)
- [nuciferine affects fatty acid metabolic process] which results in decreased abundance of the compound, in Liver (PMID 33248627)

Compound: Fatty Acids, Nonesterified (MeSH D005230)
